A compound

Properties:
  Formula: C22H29FO5
  Exact mass: 392.1999
  Mol weight: 392.46

Name of this compound: 9alpha-Fluoro-11beta,17alpha,21-trihydroxy-6alpha-methylpregna-1,4-diene-3,20-dione
KEGG compound C15319
Also called: 9alpha-Fluoro-6alpha-methylprednisolone

Cross-references:
  PubChem: 17396316
  ChEBI: 79821
  NIKKAJI: J2.793.865E
